AMY1C (Homo sapiens): relations recorded in Comparative Toxicogenomics Database
This database curates links between chemicals and genes. Its gene-to-gene pairs are inferred by rule, often only because both genes are linked to the same chemical, so the cited papers may not show a direct effect.

AMY1C has its expression controlled by INS [PMID 28628672].
AMY1C is affected by 2-methylcholine [PMID 21179406]; 3-isobutyl-1-methyl-7H-xanthine [PMID 28628672]; 4,4'-sulfonyldiphenol [PMID 28628672]; bisphenol A [PMID 28628672]; chloropicrin [PMID 26352163]; dexamethasone [PMID 28628672]; indometacin [PMID 28628672]; thapsigargin [PMID 22378314]; tunicamycin [PMID 22378314].